Pathway figure: Schematic presentation probable protective mechanism of Ursodeoxycholic acid (UDCA) against As(III)-mediated hepatic injury by activating the Nrf2 pathway
Paper: Ursodeoxycholic Acid Protects Against Arsenic Induced Hepatotoxicity by the Nrf2 Signaling Pathway. Chao Li, et al. Front Pharmacol. 2020;11:594496. PMC7596389, F9
Text mining of the figure suggests these Homo sapiens genes: CASP9, GPX8, CASP3, CAT, HMOX1, BAX, CYCS, SOD1, NQO1, TP53, KEAP1, BCL2, NFE2L2
Text mining of the figure suggests these Mus musculus genes: Casp9, Gpx8, Casp3, Cat, Hmox1, Bax, Cycs, Sod1, Nqo1, Keap1, Bcl2, Nfe2l2, Nq1

Caption: Schematic presentation probable protective mechanism of Ursodeoxycholic acid (UDCA) against As(III)-mediated hepatic injury by activating the Nrf2 pathway. (A) Protein-protein interaction (PPI) network between Nrf2-mediated oxidative stress pathway related proteins (SOD1, CAT, Gpx, HO-1, NQO-1, Keap1, Nrf2) and p53 mediated apoptosis pathway related proteins (Caspase-3, 9, Bax, Bcl-2, p53, CYCS) by STRING. (B) The green arrow indicated the pathological events involved within As(III)-exposed LO2 cells. The red lines denoted the activity restricted by UDCA.
